Organism: Homo sapiens
Source: ICELLNET v2

Ligand -> receptor pairs (+ joins subunits):
- IGHG1+IGLC1 -> FCGR2B (PMID 10917521)
- IGHG1+IGLC1 -> FCGR3B (PMID 10917521)
- C1QA -> CD33 (PMID 28325905)
- C1QA -> CD93 (PMID 9476117)

Ligand-side genes: C1QA (Complement C1q subcomponent subunit A); IGHG1 (Immunoglobulin heavy constant gamma 1); IGLC1 (Immunoglobulin lambda constant 1)
Receptor genes: CD33 (Myeloid cell surface antigen CD33); CD93 (Complement component C1q receptor); FCGR2B (Low affinity immunoglobulin gamma Fc region receptor II-b); FCGR3B (Low affinity immunoglobulin gamma Fc region receptor III-B)

Signalling family: Innate immune